RHEA:75691: 2'-deoxyadenosine(in) = 2'-deoxyadenosine(out)

Participants:
- 2'-deoxyadenosine (inside): CHEBI:17256; formula C10H13N5O3, charge 0; SMILES Nc1ncnc2c1ncn2[C@H]1C[C@H](O)[C@@H](CO)O1
- 2'-deoxyadenosine (outside): CHEBI:17256; formula C10H13N5O3, charge 0; SMILES Nc1ncnc2c1ncn2[C@H]1C[C@H](O)[C@@H](CO)O1
Reaction SMILES (left to right): NC1=C2N=CN([C@H]3C[C@H](O)[C@@H](CO)O3)C2=NC=N1>>NC1=C2N=CN([C@H]3C[C@H](O)[C@@H](CO)O3)C2=NC=N1
Status: approved, transport across a membrane, chemically balanced.

Enzymes curated in Swiss-Prot (5 proteins, 5 organisms):
- Homo sapiens (Human): SLC29A3, Equilibrative nucleoside transporter 3 (Q9BZD2; experimental; PMID:19164483)
- Bos taurus (Bovine): SLC29A3, Equilibrative nucleoside transporter 3 (A1A4N1; by similarity)
- Escherichia coli (strain K12): punC, Purine nucleoside transporter (P37597; curator inference; PMID:34413462)
- Mus musculus (Mouse): Slc29a3, Equilibrative nucleoside transporter 3 (Q99P65; by similarity)
- Rattus norvegicus (Rat): Slc29a3, Equilibrative nucleoside transporter 3 (Q80WK7; by similarity)

Literature: PMID:19164483
